3-Hydroxy-palmitic acid methyl ester
KEGG compound C11849
Also called: 3-Hydroxyhexadecanoic acid methyl ester

## Properties
- Formula: C17H34O3
- Exact mass: 286.2508
- Mol weight: 286.45

## Pathways
- Two-component system (map02020)

## Classification
- Lipids > FA  Fatty acyls > FA01 Fatty Acids and Conjugates > FA0105 Hydroxy fatty acids

## Cross-references
- CAS: 51883-36-4
- PubChem: 14011
- ChEBI: 29479
- LIPIDMAPS: LMFA01050427
- NIKKAJI: J109.455F
